GlycolysisGluconeogenesis in an organism that the file does not name
Subsystem of OptFlux repository model iAI549, a genome-scale metabolic model of an organism that the file does not name. It holds 14 reactions and 14 genes.

1. fructose bisphosphate aldolase, EC 4.1.2.13
   D Fructose 1 6 bisphosphate <-> Dihydroxyacetone phosphate + Glyceraldehyde 3 phosphate  (cytosol)
   Genes: 354

2. triose phosphate isomerase, EC 5.3.1.1
   Dihydroxyacetone phosphate <-> Glyceraldehyde 3 phosphate  (cytosol)
   Genes: 192

3. glyceraldehyde 3 phosphate dehydrogenase NAD, EC 1.2.1.12
   Glyceraldehyde 3 phosphate + Nicotinamide adenine dinucleotide + Phosphate <-> 3 Phospho D glyceroyl phosphate + H + Nicotinamide adenine dinucleotide reduced  (cytosol)
   Genes: 143

4. phosphoglycerate kinase, EC 2.7.2.3
   3 Phospho D glyceroyl phosphate + ADP <-> 3 Phospho D glycerate + ATP  (cytosol)
   Genes: 194

5. phosphoglycerate mutase, EC 5.4.2.1
   3 Phospho D glycerate <-> D Glycerate 2 phosphate  (cytosol)
   Genes: 372 or (408 or 193)

6. enolase, EC 4.2.1.11
   D Glycerate 2 phosphate <-> H2O + Phosphoenolpyruvate  (cytosol)
   Genes: 144

7. pyruvate kinase, EC 2.7.1.40
   ADP + H + Phosphoenolpyruvate -> ATP + Pyruvate  (cytosol)
   Genes: 129

8. L lactate dehydrogenase, EC 1.1.1.27
   L Lactate + Nicotinamide adenine dinucleotide <-> H + Nicotinamide adenine dinucleotide reduced + Pyruvate  (cytosol)
   Genes: 96

9. pyruvate dehydrogenase, EC 1.2.1.51
   Coenzyme A + Nicotinamide adenine dinucleotide + Pyruvate -> Acetyl CoA + CO2 + Nicotinamide adenine dinucleotide reduced  (cytosol)
   Genes: 183

10. pyruvate phosphate dikinase, EC 2.7.9.1
   ATP + Phosphate + Pyruvate -> AMP + H + Phosphoenolpyruvate + Diphosphate  (cytosol)
   Genes: 129

11. phosphoenolpyruvate synthase, EC 2.7.9.2
   ATP + H2O + Pyruvate -> AMP + 2 H + Phosphoenolpyruvate + Phosphate  (cytosol)
   Genes: 129

12. fructose bisphosphatase, EC 3.1.3.11
   D Fructose 1 6 bisphosphate + H2O -> D Fructose 6 phosphate + Phosphate  (cytosol)
   Genes: 327

13. glucose 6 phosphate isomerase, EC 5.3.1.9
   D Glucose 6 phosphate <-> D Fructose 6 phosphate  (cytosol)
   Genes: 113

14. hexokinase D glucoseATP, EC 2.7.1.2
   ATP + D Glucose -> ADP + D Glucose 6 phosphate + H  (cytosol)
   Genes: 13

Genes: 144, 354, 327, 143, 13, 96, 183, 113, 194, 372, 408, 193, 129, 192